enviPath rule bt0257-3855.4: Cyclic 1,2-epoxide > 1-Hydroxyaromatic

[#6:1]:[#6:2]@-[#6:3]([H])-2-[#8:6]-[#6:4]([H])-2@-[#6:5]=[#6:7]>>[#6:1]:[#6:2]-[#6:3](-[#8:6])=[#6:4]([H])-[#6:5]=[#6:7]
[#6:1]:[#6:2]@-[#6:3]([H])-2-[#8:6]-[#6:4]([H])-2@-[#6:5]=[#6:7]
[#6:1]:[#6:2]-[#6:3](-[#8:6])=[#6:4]([H])-[#6:5]=[#6:7]